carbendazim hydrolysing esterase
Rhea reaction RHEA:78411

Enzyme classification: EC 3.1.1.122, carbendazim hydrolysing esterase
Equation: carbendazim + H2O = 2-aminobenzimidazole + methanol + CO2
Left side:
- carbendazim: CHEBI:3392; formula C9H9N3O2, charge 0; SMILES COC(=O)Nc1nc2ccccc2[nH]1
- H2O [water]: CHEBI:15377; formula H2O, charge 0; SMILES O
Right side:
- 2-aminobenzimidazole: CHEBI:27822; formula C7H7N3, charge 0; SMILES Nc1nc2ccccc2[nH]1
- methanol: CHEBI:17790; formula CH4O, charge 0; SMILES CO
- CO2 [carbon dioxide]: CHEBI:16526; formula CO2, charge 0; SMILES O=C=O
Reaction SMILES (left to right): COC(=O)NC1=NC2=C(C=CC=C2)N1.[H]O[H]>>NC1=NC2=CC=CC=C2N1.CO.O=C=O
Status: approved, chemically balanced.
Cross-references: MetaCyc RXN-24147; KEGG R13238
Comment: Multi-step reaction: RHEA:78415 and RHEA:78417

Enzymes curated in Swiss-Prot (1 proteins, 1 organisms):
- Nocardioides sp. (strain SG-4G): mheI, Carbendazim hydrolyzing esterase (C8CP46; experimental; PMID:20228105)

Literature: PMID:20228105
